anthranilate degradation II (aerobic) (MetaCyc pathway)

4 reactions in ModelSEED biochemistry, ordered through shared intermediates.

1. ATP + CoA + Anthranilate <=> PPi + AMP + Anthranilyl-CoA
  Anthranilate:CoA ligase (AMP-forming), rxn00723; EC 6.2.1.32; dG'0 -2.8 +/- 0.4 kcal/mol (eQuilibrator)
2. 2 NADH + O2 + 2 H+ + Anthranilyl-CoA => H2O + 2 NAD + 2-Amino-5-oxo-cyclohex-1-enecarboxy-CoA
  anthranilyl-CoA,NADH:oxygen oxidoreductase (de-aromatizing), rxn02808; EC 1.14.13.40
3. 2 NADPH + O2 + 2 H+ + Anthranilyl-CoA => H2O + 2 NADP + 2-Amino-5-oxo-cyclohex-1-enecarboxy-CoA
  anthranilyl-CoA,NADH:oxygen oxidoreductase (de-aromatizing), rxn02809; EC 1.14.13.40
4. O2 + 2 H+ + Anthranilyl-CoA + 2 NADH-P-OR-NOP <=> H2O + 2-Amino-5-oxo-cyclohex-1-enecarboxy-CoA + 2 NAD-P-OR-NOP
  2-aminobenzoyl-CoA monooxygenase/reductase, rxn19169; EC 1.14.13.40

Classes: 2-Aminobenzoate Degradation; Aromatic Compound Degradation; Degradation/Utilization/Assimilation